Pathway: UDP-4-deoxy-4-formamido-beta-L-arabinose biosynthesis
Organism: Aeromonas hydrophila subsp. hydrophila (strain ATCC 7966 / DSM 30187 / BCRC 13018 / CCUG 14551 / JCM 1027 / KCTC 2358 / NCIMB 9240 / NCTC 8049)

Class: Nucleotide-sugar biosynthesis

Sub-pathway: UDP-4-deoxy-4-formamido-beta-L-arabinose from UDP-alpha-D-glucuronate
Step 1 of 3: Bifunctional polymyxin resistance protein ArnA, gene arnA (AHA_0990), UniProt A0KGY6, EC 2.1.2.13, 1.1.1.305
  UDP-alpha-D-glucuronate + NAD(+) = UDP-beta-L-threo-pentopyranos-4-ulose + CO2 + NADH [RHEA:24702]
  UDP-4-amino-4-deoxy-beta-L-arabinose + (6R)-10-formyltetrahydrofolate = UDP-4-deoxy-4-formamido-beta-L-arabinose + (6S)-5,6,7,8-tetrahydrofolate + H(+) [RHEA:24706]
  Function: Bifunctional enzyme that catalyzes the oxidative decarboxylation of UDP-glucuronic acid (UDP-GlcUA) to UDP-4-keto-arabinose (UDP-Ara4O) and the addition of a formyl group to UDP-4-amino-4-deoxy-L-arabinose (UDP-L-Ara4N) to form UDP-L-4-formamido-arabinose (UDP-L-Ara4FN). The modified arabinose is attached to lipid A and is required for resistance to polymyxin and cationic antimicrobial peptides.
  Evidence for the pathway: by sequence model
Step 2 of 3: UDP-4-amino-4-deoxy-L-arabinose--oxoglutarate aminotransferase, gene arnB (AHA_0992), UniProt A0KGY8, EC 2.6.1.87
  UDP-4-amino-4-deoxy-beta-L-arabinose + 2-oxoglutarate = UDP-beta-L-threo-pentopyranos-4-ulose + L-glutamate [RHEA:24710]
  Cofactors: pyridoxal 5'-phosphate
  Function: Catalyzes the conversion of UDP-4-keto-arabinose (UDP-Ara4O) to UDP-4-amino-4-deoxy-L-arabinose (UDP-L-Ara4N). The modified arabinose is attached to lipid A and is required for resistance to polymyxin and cationic antimicrobial peptides.
  Evidence for the pathway: by sequence model
Step 3 of 3: Bifunctional polymyxin resistance protein ArnA, gene arnA (AHA_0990), UniProt A0KGY6, EC 2.1.2.13, 1.1.1.305
  UDP-alpha-D-glucuronate + NAD(+) = UDP-beta-L-threo-pentopyranos-4-ulose + CO2 + NADH [RHEA:24702]
  UDP-4-amino-4-deoxy-beta-L-arabinose + (6R)-10-formyltetrahydrofolate = UDP-4-deoxy-4-formamido-beta-L-arabinose + (6S)-5,6,7,8-tetrahydrofolate + H(+) [RHEA:24706]
  Evidence for the pathway: by sequence model
